# Chlorovirus tRNA(Ile)-lysidine synthase
KEGG ortholog K27452
